UMP biosynthesis via de novo pathway in Burkholderia lata (strain ATCC 17760 / DSM 23089 / LMG 22485 / NCIMB 9086 / R18194 / 383)

Class: Pyrimidine metabolism

Sub-pathway: (S)-dihydroorotate from bicarbonate
Step 2 of 3: Aspartate carbamoyltransferase catalytic subunit, gene pyrB (Bcep18194_A3965), UniProt Q39J02, EC 2.1.3.2
  carbamoyl phosphate + L-aspartate = N-carbamoyl-L-aspartate + phosphate + H(+) [RHEA:20013]
  Function: Catalyzes the condensation of carbamoyl phosphate and aspartate to form carbamoyl aspartate and inorganic phosphate, the committed step in the de novo pyrimidine nucleotide biosynthesis pathway.
  Evidence for the pathway: by sequence model

Sub-pathway: orotate from (S)-dihydroorotate (quinone route)
Step 1 of 1: Dihydroorotate dehydrogenase (quinone), gene pyrD (Bcep18194_A4696), UniProt Q39GX5, EC 1.3.5.2
  (S)-dihydroorotate + a quinone = orotate + a quinol [RHEA:30187]
  Cofactors: FMN
  Location: Cell membrane; Peripheral membrane protein
  Evidence for the pathway: by sequence model
